an N(2)-(1-hydroxy-2-oxopropyl)-2'-deoxyguanosine in DNA (cpd42785) in ModelSEED biochemistry

Formed in:
- 2-Oxopropanal + a 2'-deoxyguanosine in DNA <=> an N(2)-(1-hydroxy-2-oxopropyl)-2'-deoxyguanosine in DNA (rxn54260)
Consumed in:
- H2O + an N(2)-(1-hydroxy-2-oxopropyl)-2'-deoxyguanosine in DNA <=> H+ + Lactate + a 2'-deoxyguanosine in DNA (rxn54267)